taxiphyllin bioactivation (MetaCyc pathway; reactions matched in BKMS-react)

1. taxiphyllin + H2O = 4-hydroxybenzaldehyde + hydrogen cyanide + D-glucose
   enzyme:  (EC 4.1.2); beta-glucosidase (EC 3.2.1.21) [Homo sapiens GBA3; Escherichia coli K-12 bglX; Arabidopsis thaliana BGLU1, BGLU2, BGLU3, BGLU4, BGLU5, BGLU6, BGLU7, BGLU8, BGLU9, BGLU10, BGLU11, BGLU12]
   note: The reaction was measured through the release of |FRAME:4-HYDROXYBENZALDEHYDE| (absorption at 330 nm) |CITS:NAHRSTEDT79|; natural substrates
   ids: MetaCyc RXN-13600; BRENDA BS424103
Gene names in square brackets are Swiss-Prot proteins with that EC number.